Hypoxia inducible factor (HIF) as a model for studying inhibition of protein–protein interactions
Hypoxia inducible factor (HIF) as a model for studying inhibition of protein–protein interactions. George M. Burslem, et al. Chem Sci. 2017 Jun 1;8(6):4188-4202. PMC5576430, Fig. 1

. (a) Schematic depicting HIF pathway under normoxic and hypoxic conditions. HIF-1α – hypoxia inducible factor 1α, HIF-1β – hypoxia inducible factor 1β, PHD – prolyl hydroxylase domain, HRE – hypoxic response element (b) domain structure of HIF-1α. bHLH – basic helix-loop-helix, PAS – per ARNT-AHR-Sim, ODDD – oxygen-dependent degradation domain, NTAD – N-terminal transactivation domain, CTAD – C-terminal transactivation domain (c) domain structures of HIF-1β (d) domain structure of p300/CBP.
